skeletal muscle development enabled by ik Drer
Organism: Danio rerio
Type: Gene Ontology causal activity model

Activities in causal order:
1. activity of ik [mutant phenotype: PMID 33789631]
   is causally upstream of or within step 2 (mRNA splicing, via spliceosome) [mutant phenotype: PMID 33789631]

2. mRNA splicing, via spliceosome
   input: mybpc2a [PMID 33789631]
   is causally upstream of or within skeletal muscle fiber development [mutant phenotype: PMID 33789631]

3. activity of ik [mutant phenotype: PMID 33789631]
   is causally upstream of or within step 4 (mRNA splicing, via spliceosome) [mutant phenotype: PMID 33789631]

4. mRNA splicing, via spliceosome
   input: mybpc1 [PMID 33789631]
   is causally upstream of or within skeletal muscle fiber development [mutant phenotype: PMID 33789631]

5. activity of ik [mutant phenotype: PMID 33789631]
   is causally upstream of or within step 6 (mRNA splicing, via spliceosome) [mutant phenotype: PMID 33789631]

6. mRNA splicing, via spliceosome
   input: tnnt2e [PMID 33789631]
   is causally upstream of or within skeletal muscle fiber development [mutant phenotype: PMID 33789631]

Gene products: ik, mybpc1, mybpc2a, tnnt2e